Organism: Bacillus licheniformis DSM 13
Source: RegPrecise 3
Regulator type: RNA regulatory element
Size: 2 genes in 2 operons
Method: comparative genomics reconstruction; positions are relative to the first gene's start codon

Regulated operons:
Operon COG1301
  Element: AGCGCCACACGTTTA... at -215 (score 83.8)
  COG1301 (BLi00536): Sodium:dicarboxylate symporter family protein, COG1301
Operon ydaO
  Element: ATCCAAAATCGCTTA... at -239 (score 102.9)
  ydaO (BLi00519): Putative metabolite transporter, COG0531

Regulon: ydaO-yuaA regulon
Biological process: Cell wall metabolism; Osmotic stress response
Regulator family: RF00379
Regulog: ydaO-yuaA - Bacillales
